CMYA5 (Homo sapiens): relations recorded in Comparative Toxicogenomics Database
This database curates links between chemicals and genes. Its gene-to-gene pairs are inferred by rule, often only because both genes are linked to the same chemical, so the cited papers may not show a direct effect.

CMYA5 has its expression controlled by TGFB1 [PMID 30165855].
CMYA5 is affected by 17beta-estradiol [PMID 30165855]; Cuprizon [PMID 34122009]; amiodarone [PMID 19774075]; benzo[a]pyrene [PMID 27901495]; copper(II) sulfate [PMID 19549813]; doxorubicin [PMID 29803840]; haloperidol [PMID 34122009]; nickel atom [PMID 24768652, 25583101]; sodium arsenite [PMID 34032870]; triclosan [PMID 30510588].